Pathway figure: Systematic Review of the Role of Alpha-Protein Kinase 1 in Cancer and Cancer-Related Inflammatory Diseases
Paper: Systematic Review of the Role of Alpha-Protein Kinase 1 in Cancer and Cancer-Related Inflammatory Diseases. Albert Min-Shan Ko, et al. Cancers (Basel). 2022 Sep;14(18):4390. PMC9497133, F2
Candidate Homo sapiens genes, from OCR of the figure and alias matching: ALPK1, MYH14, MYO6, MYO10, MYO16, MYO19, MYH1, MYH10, MYH11, MYH13, MYH15, MYH16, MYH2, MYH3, MYH4, MYH6, MYH7, MYH7B, MYH8, MYH9, MYO1A, MYO1B, MYO1C, MYO1D, MYO1E, MYO1F, MYO1G, MYO1H, MYO3A, MYO3B, MYO5A, MYO5B, MYO5C, MYO7A, MYO7B, MYO9A, MYO9B, MYO15A, MYO15B, MYO18A, MYO18B, MYL1, MYL3, MYL4, MYL6, MYL6B, MYL10, MYL12A, MYL12B, MYL2, MYL5, MYL7, MYL9, MYL11, CXCL10, CXCL11, CXCL12, CXCL13, CXCL14, CXCL9, PF4, CXCL1, CXCL2, CXCL3, CXCL5, CXCL6, CXCL8, PPBP, TNF, NFKB1, ITK, SLC22A3

Caption: The mechanisms and pathways of ALPK1-related cancer development and metastasis. TNF-α and NF-κβ are the primary mechanisms through which the novel ALPK1 pathway contributes to cancer. In the initial stage, ALPK1 acts upstream to regulate TNF-α, which then activates NF-κB-associated cancers. During the progression stage, a novel pathway involves ALPK1 translocation to the nucleus to promote cancer cell invasion and metastasis through the epithelial–mesenchymal transition (EMT).
